# Thrombopoietin receptor (MPL) (Thrombopoietin receptor, MPL, UniProt P40238)

Organism: Homo sapiens

## Function
Receptor for thrombopoietin that acts as a primary regulator of megakaryopoiesis and platelet production. May represent a regulatory molecule specific for TPO-R-dependent immune responses.

## Reactions it takes part in
Thrombopoietin (THPO) + Thrombopoietin receptor (MPL) => THPO-MPL complex
Thrombopoietin (THPO) + Thrombopoietin receptor (MPL) => THPO-MPL-JAK2 complex
Thrombopoietin (THPO) + Thrombopoietin receptor (MPL) => THPO-MPL-GRB2-SOS1 complex